TRIM27 (tripartite motif containing 27)
Signalling relations curated in SPIKE. Organism: Homo sapiens.

Interacts with: INTS6 (IP) [PMID 10504338]; ZBTB16 (IP) [PMID 16189514, 16713569]; FXYD6 (IP) [PMID 16169070, 16713569]; PLCG2 (IP) [PMID 16713569]; MCOLN1 (IP) [PMID 16169070, 16713569]; UBE2D4 (Y2H) [PMID 19549727]; FBF1 (Y2H) [PMID 16189514]; UBE2I (Y2H) [PMID 19549727]; UBE2D3 (Y2H) [PMID 19549727]; UBE2D2 (Y2H) [PMID 19549727]; UBE2D1 (Y2H) [PMID 19549727]; UBE2A (Y2H) [PMID 19549727]; DNMT1 (IP) [PMID 16169070, 16713569]; MAGEA11 (IP) [PMID 16189514, 16713569]; GFI1B (IP) [PMID 16713569]; UBE2Z (Y2H) [PMID 19549727]; UBE2O (Y2H) [PMID 19549727]; KCTD15 (IP) [PMID 16169070, 16713569]; BEGAIN (Y2H) [PMID 16189514]; UBE2J1 (Y2H) [PMID 19549727]; UBE2L6 (Y2H) [PMID 19549727]; UBE2T (Y2H) [PMID 19549727]; TUBGCP4 (Y2H) [PMID 19060904]